ELOA (transcription elongation factor B (SIII), polypeptide 3 (110kDa, elongin A))
Signalling relations curated in SPIKE. Organism: Homo sapiens.

Member of: CUL5-elongin-A-B-C-RBX1 (complex); Elongin Complex (complex)
Interacts with: NINL (Y2H) [PMID 16189514]